# MAP2
Type: protein
Organism: Homo sapiens
Identifier: P11137
Protein name: Microtubule-associated protein 2

Curated causal relations that act on it:
- KNDC1 (Kinase non-catalytic C-lobe domain-containing protein 1) up-regulates the activity of MAP2 by phosphorylation.
  Evidence (PMID 17984326; Homo sapiens): V-KIND enhances Thr phosphorylation of MAP2.
- PRKACA (cAMP-dependent protein kinase catalytic subunit alpha) up-regulates MAP2 by phosphorylation at Ser1782 (GAEIITQsPGRSSVA).
  Evidence (PMID 11029056; Homo sapiens, HeLa cell, neuron, brain): Specific phosphorylation states may enhance the interaction of map2 with the actin cytoskeleton, thereby providing a regulated mechanism for map2 function within distinct cytoskeletal domains
- DPYSL5 (Dihydropyrimidinase-related protein 5) down-regulates the activity of MAP2 by binding.
  Evidence (PMID 25040932; Homo sapiens, neuron): The studies on CRMP5 function show that, by interacting with tubulin and MAP2, this protein inhibits neurite growth especially at the dendritic level and restricts the promotional effect of CRMP2 on axon and dendrite growth
- estramustine (chemical) down-regulates the activity of MAP2 by chemical inhibition.
  Evidence (PMID 1647395; in vitro): Estramustine is a novel anti-microtubule drug shown to bind MAP-1 and MAP-2 (microtubule-associated proteins) in vitro. In this paper we have shown that estramustine specifically binds MAP-1A in Du 145a cells, resulting in disruption of MAP-1A microtubules and inhibition of type IV collagenase secretion.
- MARK1 (Serine/threonine-protein kinase MARK1) down-regulates the activity of MAP2 by phosphorylation at Ser1795 (VASPRRLsNVSSSGS), Ser1679 (NVKSKIGsTDNIKYQ), Ser1802 (SNVSSSGsINLLESP), Ser1540 (KSPEKRSsLPRPSSI), Ser1799 (RRLSNVSsSGSINLL), Ser1710 (HVTSKCGsLKNIRHR).
  Evidence (PMID 8631898; in vitro): Here we show that p110mark phosphorylates analogous KXGS sites in the microtubule binding domains of the neuronal MAP2 and the ubiquitous MAP4. Phosphorylation in vitro leads to the dissociation of MAP2 and MAP4 from microtubules and to a pronounced increase in dynamic instability.
- PRKACA (cAMP-dependent protein kinase catalytic subunit alpha) down-regulates the activity of MAP2 by phosphorylation at Ser1710 (HVTSKCGsLKNIRHR), Ser1742 (KAQAKVGsLDNAHHV), Ser1679 (NVKSKIGsTDNIKYQ).
  Evidence (PMID 11029056; Homo sapiens, HeLa cell): CAMP-dependent protein kinase activity disrupts the MAP2-microtubule interaction in living HeLa cells. S319, S350, and S382 were thus identified as preferred targets of PKA
- CHD8 (ATP-dependent chromatin remodeler CHD8) down-regulates the quantity of MAP2 by transcriptional regulation.
  Evidence (PMID 32839322; Mus musculus): Many of the most significantly up-regulated genes in Chd8+/− and Chd8−/− NPCs are involved in later stages of neuronal development, including Ascl1 [a central driver of neural reprogramming (29)], Dcx, Map2, Nefm, Neurod4, and Neurog1 (Fig. 2 E and F). Additionally, we found that Sox3 is derepressed in both Chd8+/− and Chd8−/− NPCs, and several other Sox TF members (Sox2, Sox7, and Sox11) became derepressed in the Chd8−/− cells